Caption: Biochemical pathway showing the interplay between different actors in DAG and phosphatidic acid signaling. DAG: Diacylglycerol; DGK: Diacylglycerol kinase; IP3: Inositol trisphosphate; PA: Phosphatidic acid; PKC: Protein kinase C; PLD: Phospholipase D.
Paper: DGKα in Neutrophil Biology and Its Implications for Respiratory Diseases. Gianluca Baldanzi, et al. Int J Mol Sci. 2019 Nov;20(22):5673. PMC6887790, F3
Pathway figure: Biochemical pathway showing the interplay between different actors in DAG and phosphatidic acid signaling
